Automatic matches of the figure's words to Homo sapiens gene names (unchecked): MPEG1, MAPK9, CP, VEGFA, APC, RRM2, NCF4, AKT1, CHEK1, MARCKS, E2F6, TYMS, CDK6, FYN, E2F7

Caption: Visualization of Gene Ontology (GO) enrichment profiles from DEGs using Cytoscape software based on network analysis of ClueGO/CluePedia inferred from MCODE cluster 1 (A) and cluster 2 (B). The plugin provides a combined enrichment analysis of clusters, including the GO biological process, molecular function, and pathway from KEGG. The GO term/pathway network connectivity defined by edges and functional clusters on genes shared between terms (kappa score ≥ 0.4) and displaying pathways only with p≤ 0.05. The size of the node indicates the p-value. The color code of nodes represents the functional group that they belong to. The most important functional terms specify the pathway names within each class are indicated in bold colored characters. (A) The network enrichment analysis of cluster 1. Each node constitutes a precise term for cluster 1; (B) The network enrichment analysis of cluster 2. Each node constitutes a precise term for cluster 2.
Paper: Dysregulation of Signaling Pathways Due to Differentially Expressed Genes From the B-Cell Transcriptomes of Systemic Lupus Erythematosus Patients – A Bioinformatics Approach. S. Udhaya Kumar, et al. Front Bioeng Biotechnol. 2020;8:276. PMC7203449, F4
Pathway figure: Visualization of Gene Ontology (GO) enrichment profiles from DEGs using Cytoscape software based on network analysis of ClueGO/CluePedia inferred from MCODE cluster 1 (A) and cluster 2 (B)
